hsa-miR-6753-3p
Homo sapiens, miRTarBase

Content: experimentally tested microRNA to target interactions; genes are those of the organism named

Weak evidence from HITS-CLIP, PMID 19536157 (1):
- PALM (paralemmin)

Weak evidence from HITS-CLIP, PMID 23313552 (4):
CYP27C1 ATG9A ARSK GOLGA5

Weak evidence from HITS-CLIP, PMID 23824327 (9):
CD28, ELK1, FAHD1, KLHL3, KSR2, NALF2, PKIA, RBM33, ZMAT4

Weak evidence from HITS-CLIP, PMID 27418678 (3):
ATAD3C ATP5PB ACTC1

Weak evidence from PAR-CLIP, PMID 20371350 (2):
- KPNA6 (karyopherin subunit alpha 6)
- RUNX3 (RUNX family transcription factor 3)

Weak evidence from PAR-CLIP, PMID 21572407 (3):
- LHFPL2 (LHFPL tetraspan subfamily member 2)
- MAP3K3 (mitogen-activated protein kinase kinase kinase 3)
- C19orf12 (chromosome 19 open reading frame 12)

Weak evidence from PAR-CLIP, PMID 22100165 (1):
BCL2L14

Weak evidence from PAR-CLIP, PMID 23446348 (2):
- RTL8A (retrotransposon Gag like 8A)
- ZNF317 (zinc finger protein 317)

Weak evidence from PAR-CLIP, PMID 23592263 (2):
ETF1, LDB1

Weak evidence from PAR-CLIP, PMID 24398324 (1):
PAGR1

Weak evidence from PAR-CLIP, PMID 26701625 (4):
- ZNF704 (zinc finger protein 704)
- NAB2 (NGFI-A binding protein 2)
- CDKN1A (cyclin dependent kinase inhibitor 1A)
- EHD2 (EH domain containing 2)

Weak evidence from PAR-CLIP, PMID 27292025 (3):
- ACER2 (alkaline ceramidase 2)
- MTRNR2L11 (MT-RNR2 like 11 (pseudogene))
- RPS6KL1 (ribosomal protein S6 kinase like 1)
